microRNA: hsa-miR-5704
Species: Homo sapiens
Database: miRTarBase
Content: experimentally tested microRNA to target interactions; genes are those of the organism named

Weak evidence from HITS-CLIP, PMID 23824327 (9):
DSN1 NDUFA7 PGRMC1 POLR1G RBM3 SLU7 SRRD TMEM216 ZBTB8B

Weak evidence from PAR-CLIP, PMID 20371350 (2):
- CADM2 (cell adhesion molecule 2)
- ZNF35 (zinc finger protein 35)

Weak evidence from PAR-CLIP, PMID 21572407 (2):
OCLN MAP3K21

Weak evidence from PAR-CLIP, PMID 22012620 (1):
- TWNK (twinkle mtDNA helicase)

Weak evidence from PAR-CLIP, PMID 22100165 (9):
- CTNNA3 (catenin alpha 3)
- ECHDC3 (enoyl-CoA hydratase domain containing 3)
- ENAM (enamelin)
- EPOP (elongin BC and polycomb repressive complex 2 associated protein)
- KCNH5 (potassium voltage-gated channel subfamily H member 5)
- PLSCR1 (phospholipid scramblase 1)
- TEX261 (testis expressed 261)
- TRAPPC6B (trafficking protein particle complex subunit 6B)
- ZNF514 (zinc finger protein 514)

Weak evidence from PAR-CLIP, PMID 22291592 (10):
AGBL3, CLCN6, DPY19L1, GJB2, PRMT3, SH3BGRL, SLC1A5, SLC36A1, UQCR10, ZNF607

Weak evidence from PAR-CLIP, PMID 23446348 (1):
- SNRPB (small nuclear ribonucleoprotein polypeptides B and B1)

Weak evidence from PAR-CLIP, PMID 23592263 (4):
CASP16P TAGLN2 TMEM64 ZBTB45

Weak evidence from PAR-CLIP, PMID 23708386 (2):
LONRF3, TRADD

Weak evidence from PAR-CLIP, PMID 24398324 (1):
RPL37A

Weak evidence from PAR-CLIP, PMID 26701625 (3):
- DDI2 (DDI proteasomal shuttling factor 2)
- MAPK8IP3 (mitogen-activated protein kinase 8 interacting protein 3)
- RALY (RALY heterogeneous nuclear ribonucleoprotein)

Weak evidence from PAR-CLIP, PMID 27292025 (2):
- TMEM178B (transmembrane protein 178B)
- MFAP5 (microfibril associated protein 5)
